Subunit: AAMDC
Organism: Homo sapiens

Complexes listed under this subunit:
1. AAMDC x2 [PDB; PDB:2q4q, PDB:2ab1]